Curated chemical-gene interactions, Comparative Toxicogenomics Database
Organism: Danio rerio

Effects on cell and tissue processes:
- [Urethane results in increased cellular response to DNA damage stimulus] which results in increased abundance of the compound, in Embryo, Nonmammalian, Brain (PMID 34606945)
- 2-methyl-2H-pyrazole-3-carboxylic acid (2-methyl-4-o-tolylazophenyl)amide inhibits the reaction [[N-(1,3-dimethylbutyl)-N'-phenyl-p-phenylenediamine quinone results in increased cellular response to oxidative stress] which results in increased abundance of the compound], in Embryo, Nonmammalian, Heart (PMID 38311157)
- Acetylcysteine inhibits the reaction [[N-(1,3-dimethylbutyl)-N'-phenyl-p-phenylenediamine quinone results in increased cellular response to oxidative stress] which results in increased abundance of the compound], in Embryo, Nonmammalian, Heart (PMID 38311157)
- AHR2 affects the reaction [[N-(1,3-dimethylbutyl)-N'-phenyl-p-phenylenediamine quinone results in increased cellular response to oxidative stress] which results in increased abundance of the compound], in Embryo, Nonmammalian, Heart (PMID 38311157)
- [N-(1,3-dimethylbutyl)-N'-phenyl-p-phenylenediamine quinone results in increased cellular response to oxidative stress] which results in increased abundance of the compound, in Embryo, Nonmammalian, Heart (PMID 38311157)
- Resveratrol inhibits the reaction [[Trichloroethylene affects detection of oxidative stress] which results in increased abundance of the compound], in Embryo, Nonmammalian, Heart (PMID 33524428)
- [Trichloroethylene affects detection of oxidative stress] which results in increased abundance of the compound, in Embryo, Nonmammalian, Heart (PMID 33524428)
- [2-tert-butylhydroquinone results in increased DNA modification] which results in increased abundance of the compound, in Embryo, Nonmammalian (PMID 32909836)
- [Butylated Hydroxyanisole results in increased DNA modification] which results in increased abundance of the compound, in Embryo, Nonmammalian (PMID 32909836)
- [indene results in decreased DNA modification] which results in decreased abundance of the compound, in Tissues (PMID 27750016)
- [Particulate Matter results in increased DNA modification] which results in increased abundance of the compound, in Embryo, Nonmammalian, Heart (PMID 32376357)
- Resveratrol inhibits the reaction [[Particulate Matter results in increased DNA modification] which results in increased abundance of the compound], in Embryo, Nonmammalian, Heart (PMID 32376357)

Compound: 8-Hydroxy-2'-Deoxyguanosine (MeSH D000080242)
